MetaCyc pathway: 4-hydroxyacetophenone degradation

7 reactions in ModelSEED biochemistry, ordered through shared intermediates.

1. rxn04701 | (4-hydroxyphenyl)ethan-1-one,NADPH:oxygen oxidoreductase (ester-forming) | NADPH + O2 + 4'-Hydroxyacetophenone => H2O + NADP + 4-Hydroxyphenylacetate | EC 1.14.13.84
2. rxn04702 | aryl-ester hydrolase | H2O + 4-Hydroxyphenylacetate <=> Acetate + Quinol | EC 3.1.1.-, 3.1.1.2; dG'0 2.2 +/- 0.6 kcal/mol (eQuilibrator)
3. rxn03560 | R05246 | O2 + Quinol => H+ + 4-Hydroxymuconic semialdehyde | EC 1.13.11.-, 1.13.11.66
4. rxn03551 | 4-Hydroxymuconic-semialdehyde:NAD+ oxidoreductase | H2O + NAD + 4-Hydroxymuconic semialdehyde => NADH + 2 H+ + Maleylacetate | EC 1.2.1.61; dG'0 -12.8 +/- 0.5 kcal/mol (eQuilibrator)
5. rxn02141 | 3-oxoadipate:NAD+ oxidoreductase | NADH + H+ + Maleylacetate => NAD + 3-Oxoadipate | EC 1.3.1.32; dG'0 -15.5 +/- 0.4 kcal/mol (eQuilibrator)
6. rxn20159 | maleylacetate reductase | 3-Oxoadipate + NAD-P-OR-NOP <=> H+ + Maleylacetate + NADH-P-OR-NOP | EC 1.3.1.32
7. rxn02142 | 3-oxoadipate:NADP+ oxidoreductase | NADPH + H+ + Maleylacetate => NADP + 3-Oxoadipate | EC 1.3.1.32; dG'0 -15.5 +/- 0.4 kcal/mol (eQuilibrator)

Classes: Aromatic Compound Degradation; Degradation/Utilization/Assimilation